EC 1.1.1.153: sepiapterin reductase (L-erythro-7,8-dihydrobiopterin-forming) (BRENDA) (part 2 of 4)
Reaction: L-erythro-7,8-dihydrobiopterin + NADP+ = sepiapterin + NADPH + H+
kcat in Homo sapiens: 0.0048 s-1 for 9,10-phenanthrenequinone (mutant S157A, pH 6.4, 37°C) [Yang 2013]; 0.0053 s-1 for sepiapterin (mutant N99A, pH 6.4, 37°C) [Yang 2013]; 0.0056 s-1 for 9,10-phenanthrenequinone (mutant G14S, pH 6.4, 37°C) [Yang 2013]; 0.0058 s-1 for 9,10-phenanthrenequinone (mutant DELTA257-261, pH 6.4, 37°C) [Yang 2013]; 0.0058 s-1 for sepiapterin (mutant S157A, pH 6.4, 37°C) [Yang 2013]; 0.027 s-1 for 9,10-phenanthrenequinone (mutant K174L, pH 6.4, 37°C) [Yang 2013]; 0.048 s-1 for 9,10-phenanthrenequinone (mutant G18D, pH 6.4, 37°C) [Yang 2013]; 0.053 s-1 for sepiapterin (mutant R42G, pH 6.4, 37°C) [Yang 2013]; 0.09 s-1 for sepiapterin (mutant K174L, pH 6.4, 37°C) [Yang 2013]; 0.098 s-1 for 9,10-phenanthrenequinone (mutant R42G, pH 6.4, 37°C) [Yang 2013]; 0.107 s-1 for 9,10-phenanthrenequinone (mutant D257H, pH 6.4, 37°C) [Yang 2013]; 0.146 s-1 for 9,10-phenanthrenequinone (wild-type, pH 6.4, 37°C) [Yang 2013]; 0.156 s-1 for sepiapterin (mutant D257H, pH 6.4, 37°C) [Yang 2013]; 0.22 s-1 for 9,10-phenanthrenequinone (mutant M205G, pH 6.4, 37°C) [Yang 2013]; 0.29 s-1 for 9,10-phenanthrenequinone (mutant N99A, pH 6.4, 37°C) [Yang 2013]; 0.428 s-1 for sepiapterin (mutant M205G, pH 6.4, 37°C) [Yang 2013]; 0.45 s-1 for 1,4-Naphthoquinone (wild-type, pH 6.4, 37°C) [Yang 2013]; 0.6 s-1 for sepiapterin (mutant Y259A, pH 6.4, 37°C) [Yang 2013]; 0.627 s-1 for 9,10-phenanthrenequinone (wild-type, pH 6.4, 37°C) [Yang 2013]; 0.627 s-1 for 1,2-naphthoquinone (wild-type, pH 6.4, 37°C) [Yang 2013]; 0.805 s-1 for 9,10-phenanthrenequinone (mutant Y259A, pH 6.4, 37°C) [Yang 2013]; 1.43 s-1 for 2,3-dimethoxynaphthalene-1,4-dione (wild-type, pH 6.4, 37°C) [Yang 2013]; 1.45 s-1 for menadione (wild-type, pH 6.4, 37°C) [Yang 2013]; 1.61 s-1 for sepiapterin (wild-type, pH 6.4, 37°C) [Yang 2013]
Specific activity in Homo sapiens: 0.93 µmol/min/mg [Maier 1993]; 1.8 µmol/min/mg (pH 6.7, 37°C) [Yang 2013]
Function in Homo sapiens: malfunction (the knockdown of SPR leads to a significant and consistent decrease in cellular proliferation of neuroblastoma cells) [Lange 2014]; physiological function (native ornithine decarboxylase and sepiapterin reductase physically interact. The resulting heterocomplex is a compact structure, featuring two energetically and structurally equivalent binding modes both in monomer and dimer conformations. siRNA-mediated knock-down of sepiapterin reductase expression significantly reduces endogenous ornithine decarboxylase enzyme activity in neuroblastoma cells) [Lange 2014]; physiological function (sepiapterin reductase (SPR) catalyzes the last step in the biosynthesis of tetrahydrobiopterin (BH4) by converting 6-pyruvoyl tetrahydropterin to tetrahydrobiopterin. BH4 is an essential cofactor of nitric oxide synthase (NOS), which converts arginine to nitric oxide (NO) and citrulline in the urea cycle. Native ornithine decarboxylase, ODC, EC 4.1.1.17, and sepiapterin reductase physically interact, SPR is a regulator of ODC activity. SPR is implicated in neurological diseases and in cancer. SPR contributes to neuroblastoma cell proliferation and regulates ODC enzyme activity in neuroblastoma cells, ODC-SPR interaction controls polyamine-driven cellular proliferation) [Lange 2014]; malfunction (RNAi-mediated knockdown of SPR expression significantly reduces native ornithine decarboxylase enzyme activity and impedes neuroblastoma cell proliferation) [Yco 2015]; computational docking of inhibitor sulfasalazine into sepiapterin reductase using crystal structure of human SPR in complex with NADP+ in a hexameric assembly, PDB ID 1Z6Z [Yco 2015]; physiological function (high SPR expression is significantly correlated to unfavorable neuroblastoma characteristics like high age at diagnosis, MYCN oncogene amplification, and high INSS disease stage. Sulfasalazine inhibits the growth of neuroblatoma cells in vitro, presumably due to the inhibition of sepiapterin reductase) [Yco 2015]; enzyme three-dimensional structure molecular modeling and docking using crystal structures of SPR, PDB IDs 1SEP, 1NAS, 4HWK, 4J7U, and 4J7X, and the structure of menadione, PDB ID 2QR2, overview [Yang 2015]; physiological function (in PC12 cells, which generate catecholamine and monoamine neurotransmitters via BH4-dependent amino acid hydroxylases, sulfa drugs inhibit both dihydrobiopterin/tetrahydrobiopterin biosynthesis and redox cycling mediated by sepiapterin reductase. Inhibition of dihydrobiopterin/tetrahydrobiopterin biosynthesis results in decreased production of dopamine and dopamine metabolites, 3,4-dihydroxyphenylacetic acid and homovanillic acid, and 5-hydroxytryptamine) [Yang 2015]
Function in Homo sapiens: physiological function (using NADPH as a source of reducing equivalents, sepiapterin reductase (SPR) catalyzes the reduction of sepiapterin to dihydrobiopterin (BH2), a precursor for tetrahydrobiopterin (BH4). Reduction of sepiapterin generates 7,8-dihydrobiopterin, which is converted to (6R)-5,6,7,8-tetrahydrobiopterin by additional cellular reductases) [Yang 2015]; metabolism (the enzyme plays an important role in the biosynthesis of tetrahydrobiopterin) [Wu 2020]
Expression in Homo sapiens: RNAi-mediated SPR expression knockdown in the MYCN2 NB cell line [Yco 2015]; up-regulated (the enzyme mRNA level increases in the brains of Parkinson's disease patients) [Wu 2020]
Localisation in Homo sapiens: cytosol [Sawabe 2008]
Source tissue in Homo sapiens: blood (mononuclear, cell culture) [Fere 1987]; fibroblast (amniotic, cell culture) [Fere 1987]; mononuclear cell [Fere 1987]; fibroblast (dermal, cell culture) [Werner 1990]; macrophage [Werner 1990]; T-24 cell [Werner 1990]; THP-1 cell [Werner 1990]; liver [Curtius 1985, Ikemoto 2002, Hirakawa 2009, Wu 2020]; placenta [Maier 1993]; brain [Ikemoto 2002, Wu 2020]; brain stem (monoaminergic field, neurons) [Ikemoto 2002]; caudate nucleus [Ikemoto 2002]; cerebral cortex (pyramidal neurons) [Ikemoto 2002]; cerebral gray matter [Ikemoto 2002]; cerebral white matter [Ikemoto 2002]; hypothalamus (neurons) [Ikemoto 2002]; medulla oblongata (dorsal and ventral parts) [Ikemoto 2002]; oliva (neurons) [Ikemoto 2002]; substantia nigra [Ikemoto 2002]; brain (sepiapterin reductase expression is increased in Parkinsons disease brain tissue) [Tobin 2007]; cerebellum (post-mortem semi-quantitative expression analysis in brain of control individuals and Parkinson disease patients, SPR expression is increased in Parkinson patients, but not in the other genes involved in the tetrahydrobiopterin biosynthesis, overview) [Tobin 2007]; epithelial cell [Widder 2007]; HeLa cell [Sawabe 2008]; blood [McHugh 2009]; lung epithelial cell [Yang 2013]; HEK-293 cell [Lange 2014]; MYCN2 cell [Lange 2014]; LAN-5 cell [Yco 2015]; neuroblastoma cell (SPR mRNA expression is highest in all neuroblastoma clinical groups with poor outcome) [Yco 2015]; SK-N-BE(2)C cell [Yco 2015]; SK-N-SH cell [Yco 2015]; PC-12 cell [Yang 2015]; BE(2)M17 cell [Wu 2020]; cerebral cortex [Wu 2020]; colon [Wu 2020]; colorectal cancer cell [Wu 2020]; Hep-G2 cell [Wu 2020]; kidney [Wu 2020]; liver cancer cell [Wu 2020]
Variants in Homo sapiens: K251X naturally occurring mutation in gene SPR, exon 3, causing enzyme deficiency [Thoeny 2006]; identification of different mutant alleles or molecular lesions of enzymes, involved in the tetrahydrobiopterin metabolism, leading to disorders, SPR deficiency causes an autosomal recessive monoamine neurotransmitter deficiency, mutations occur in exons 2 and 3, in intron 2, and in the 5'-UTR, overview [Thoeny 2006]; P163L naturally occurring mutation in gene SPR, exon 2, causing enzyme deficiency [Thoeny 2006]; Q119X naturally occurring mutation in gene SPR, exon 2, causing enzyme deficiency [Thoeny 2006]; R150fs naturally occurring mutation in gene SPR, exon 2, causing enzyme deficiency [Thoeny 2006]; R150G naturally occurring mutation in gene SPR, exon 2, causing enzyme deficiency [Thoeny 2006]; a single nucleotide polymorphism around the SPR gene is involved in development of Parkonson's disease [Tobin 2007]; D257H (mutant shows completely inhibited sepiapterin reduction. Mutation has only minimal effects on redox cycling) [Yang 2013]; DELTA257-261 (deletion of the C-terminal 5 amino acids almost completely eliminates enzyme activity. For redox cycling, the catalytic efficacy decreases to less than 1% of the wild type enzyme) [Yang 2013]; G14S (mutations in Gly14 and Gly18 in the NADPH binding motif of sepiapterin reductase results in almost complete loss of the ability to reduce sepiapterin, and a 65-75% decrease in redox cycling. For both of these mutations, the catalytic efficiencies for redox cycling decreases to 0.2% of wild type sepiapterin reductase) [Yang 2013]; G18D (mutations in Gly14 and Gly18 in the NADPH binding motif of sepiapterin reductase results in almost complete loss of the ability to reduce sepiapterin, and a 65-75% decrease in redox cycling. For both of these mutations, the catalytic efficiencies for redox cycling decreases to 0.2% of wild type sepiapterin reductase) [Yang 2013]; K174L (catalytic efficiencies (Kcat/Km) for sepiapterin reduction of S157A mutant and K174L mutant decreases to 1.8% and 0.8% of wild type sepiapterin reductase, respectively, and for redox cycling to 6.8% and 1.4%, respectively) [Yang 2013]; M205G (mutation leads to marked reductions in the activities of both sepiapterin reduction and redox cycling. The catalytic efficiency of N99A and M205G for sepiapterin reduction decreases to approximately 1% and 5%, respectively, and for redox cycling, 5% and 25%, respectively, when compared to the wild type enzyme) [Yang 2013]
Variants in Homo sapiens: N99A (mutation leads to marked reductions in the activities of both sepiapterin reduction and redox cycling. The catalytic efficiency of N99A and M205G for sepiapterin reduction decreases to approximately 1% and 5%, respectively, and for redox cycling, 5% and 25%, respectively, when compared to the wild type enzyme) [Yang 2013]; R42G (mutation leads to a 90% reduction in sepiapterin reduction activity and a 50% reduction in redox cycling activity. The catalytic efficiencies for this mutant decreases to 2% and 7% of wild type sepiapterin reductase for sepiapterin reduction and redox cycling, respectively) [Yang 2013]; S157A (catalytic efficiencies (Kcat/Km) for sepiapterin reduction of S157A mutant and K174L mutant decreases to 1.8% and 0.8% of wild type sepiapterin reductase, respectively, and for redox cycling to 6.8% and 1.4%, respectively) [Yang 2013]; Y259A (mutation of Tyr259, a unique potential phosphorylation site in the C-terminal substrate transfer motif, has no major effects on sepiapterin reduction and redox cycling activity) [Yang 2013]; siRNA-mediated knockdown of SPR expression, significantly reduces endogenous ornithine decarboxylase enzyme activity in neuroblastoma cells and leads to a significant and consistent decrease in cellular proliferation [Lange 2014]
Subunits in Homo sapiens: homodimer (2 * 28000, SDS-PAGE, Western blot analysis with polyclonal rabbit-antiserum, determined by cDNA sequence) [Maier 1993]; homodimer [Lange 2014, Wu 2020]; in silico protein-protein docking simulationsof enzyme SPR with ornithine decraboxylase, ODC, structure analysis, overview [Lange 2014]; dimer (the SPR monomer is an alpha and beta (a/b) class protein with a 3-layer (aba) sandwich architecture and Rossmann fold topology, and it contains an NADP-binding Rossmann-like domain) [Yco 2015]
Molecular weight in Homo sapiens: 28000 Da (2 * 28000, SDS-PAGE, Western blot analysis with polyclonal rabbit-antiserum, determined by cDNA sequence) [Maier 1993]; 45300 Da (gel filtration) [Maier 1993]; 56000 Da (Western blot analysis with polyclonal rabbit-antiserum) [Maier 1993]; 30000 Da (SDS-PAGE) [Ikemoto 2002]; 28000 Da (SDS-PAGE) [Yang 2013]
pH optimum in Homo sapiens: 6.4 (assay at) [Yang 2013]; 6.4 (assay at, sepiapterin reduction) [Yang 2015]; 7.8 (assay at, one-electron reduction of redox cycling menadione) [Yang 2015]
Temperature optimum in Homo sapiens: 37 °C (assay at) [Yang 2013, Yang 2015]
Crystal structure in Homo sapiens: silico protein-protein docking simulations to define the individual amino acid residues involved in the interaction between native ornithine decarboxylase and sepiapterin reductase [Lange 2014]; modeling and docking of sulfasalazine into sepiapteron reductase [Yco 2015]
Cloning in Homo sapiens: expressed in Escherichia coli BL21(DE3, pLysS) [Ikemoto 2002]; gene SPR, chromosomal location at 2p13, genomic structure, DNA and amino acid sequence determination of wild-type and mutant enzymes [Thoeny 2006]; chromosomal location 2p14-2p12, RT-PCR expression analysis [Tobin 2007]; expressed in COS-7 and RNA-64A cells [McHugh 2009]; expressed in Escherichia coli [Yang 2013]
Purification in Homo sapiens: liver, partially [Curtius 1985]; recombinant protein using His-tag [Ikemoto 2002]
Application in Homo sapiens: medicine (polymorphisms of sepiapterin reductase gene alter promoter activity and may influence risk of bipolar disorder) [McHugh 2009]; medicine (siRNA-mediated knock-down of sepiapterin reductase expression significantly reduces endogenous ornithine decarboxylase enzyme activity in neuroblastoma cells. In a cohort of 88 human neuroblastoma tumors, high SPR mRNA expression correlates significantly with poor survival prognosis) [Lange 2014]; medicine (high sepiapterin reductase expression is significantly correlated to unfavorable neuroblastoma characteristics like high age at diagnosis, MYCN amplification, and high INSS stage. Sulfasalazine inhibits the growth of neuroblastoma cells in vitro, presumably due to the inhibition of sepiapterin reductase. The combination of sulfasalazine with alpha-difluoromethylornitine produces synergistic antiproliferative effects in vitro) [Yco 2015]; medicine (the enzyme can regulate chronic pain and is a target for the development of analgesics) [Wu 2020]
Names used in Homo sapiens: SR [Thoeny 2006]; SPR [Hirakawa 2009, McHugh 2009, Lange 2014, Yco 2015, Gao 2020, Wu 2020, Alen 2019]; sepiapterin reductase [Yang 2013, Lange 2014, Yco 2015, Yang 2015, Gao 2020]
Organism in Homo sapiens: gene SPR [Thoeny 2006]

Protein in Rattus norvegicus: expressed in Escherichia coli [Citron 1990]; studied in [Nagai 1968a, Matsubara 1966, Sueoka 1982, Katoh 1987, Katoh 1984, Sueoka 1985, Fujimoto 2001, Fujimoto 2003, Negishi 2003, Nagai 1968b]; female and male Wistar rats [Katoh 1971]; Sprague-Dawley; Donryu [Katoh 1974]; Sprague-Dawley; male sprague-dawley rats [Katoh 1982]; male sprague-dawley rats [Smith 1987]; Spr (P18297) [Yang 2015, Ranjpour 2021]
Reaction and mechanism in Rattus norvegicus: L-erythro-7,8-dihydrobiopterin + NADP+ = sepiapterin + NADPH + H+ (ordered bi-bi mechanism, NADPH binds first and NADP+ releases last) [Sueoka 1982]; L-erythro-7,8-dihydrobiopterin + NADP+ = sepiapterin + NADPH + H+ (enzyme also reduces carbonyl compounds of non-pteridine derivatives) [Katoh 1984, Sueoka 1985]
Natural substrates and products in Rattus norvegicus: 6-(S)-lactoyl-7,8-dihydropterin + NADPH -> 6-(L-erythro-1',2'-dihydroxypropyl)-7,8-dihydropterin + NADP+ (terminal step in the biosynthetic pathway for tetrahydrobiopterin) [Citron 1990, Sueoka 1982, Katoh 1982, Smith 1987]; 6-(S)-lactoyl-7,8-dihydropterin + NADPH -> 6-(L-erythro-1',2'-dihydroxypropyl)-7,8-dihydropterin + NADP+ [Nagai 1968a, Matsubara 1966, Katoh 1987, Katoh 1984, Sueoka 1985, Fujimoto 2001]; 6-(S)-lactoyl-7,8-dihydropterin + NADPH <=> 6-(L-erythro-1',2'-dihydroxypropyl)-7,8-dihydropterin + NADP+ (equilibrium lies much in favor of dihydrobiopterin formation) [Katoh 1971]; 6-(S)-lactoyl-7,8-dihydropterin + NADPH <=> 6-(L-erythro-1',2'-dihydroxypropyl)-7,8-dihydropterin + NADP+ (reverse reaction, L-erythro and L-threo-dihydroneopterin are also oxidized, the corresponding D-isomers are inactive) [Katoh 1971]; 6-(S)-lactoyl-7,8-dihydropterin + NADPH <=> 6-(L-erythro-1',2'-dihydroxypropyl)-7,8-dihydropterin + NADP+ [Katoh 1974]; 6-(S)-lactoyl-7,8-dihydropterin + NADPH -> 6-(L-erythro-1',2'-dihydroxypropyl)-7,8-dihydropterin + NADP+ (equilibrium lies much in favor of dihydrobiopterin formation) [Sueoka 1982]; sepiapterin + NADPH + H+ -> 7,8-dihydrobiopterin + NADP+ (i.e. 2-amino-4-hydroxy-6-lactyl-7,8-dihydropteridine, biosynthesis pathway, overview; product: i.e. 2-amino-4-hydroxy-6-(1',2'-dihydroxypropyl-)7,8-dihydropteridine, which is a substrate for biosynthesis of tetrahydrobiopterin, i.e. 6R-L-erythro-1',2'-dihydroxy-propyl-2-amino-4-hydroxy-5,6,7,8-tetrahydropteridine, an important component for controling the concentration of catecholamines or indoleamines in the brain and other nerve tissues) [Katoh 1984]; the enzyme might be involved in regulation of biosynthesis of catecholamines, indoleamines, and tetrahydrobiopterins [Katoh 1982]; sepiapterin + NADPH + H+ -> 7,8-dihydrobiopterin + NADP+ [Katoh 1982, Nagai 1968b]; 6-(S)-lactoyl-7,8-dihydropterin + NADPH -> 6-(L-erythro-1',2'-dihydroxypropyl)-7,8-dihydropterin + NADP+ (catalyzes the complete reduction of pyrovoyltetrahydropterin to tetrahydrobiopterin) [Smith 1987]; 6-pyruvoyl tetrahydropterin + 2 NADPH + 2 H+ -> tetrahydrobiopterin + NADP+ (final step in the synthesis of tetrahydrobiopterin, role in detoxification of exogenous carbonyl compounds suggested) [Fujimoto 2003]; final step in the synthesis of tetrahydrobiopterin [Negishi 2003]; sepiapterin + NADPH + H+ -> 7,8-dihydrobiopterin + NADP+ (no stereochemic specification in the publication) [Yang 2015]
Substrates and products in Rattus norvegicus: 6-(S)-lactoyl-7,8-dihydropterin + NADPH -> 6-(L-erythro-1',2'-dihydroxypropyl)-7,8-dihydropterin + NADP+ [Citron 1990, Katoh 1982, Smith 1987]; 6-(S)-lactoyl-7,8-dihydropterin + NADPH <=> 6-(L-erythro-1',2'-dihydroxypropyl)-7,8-dihydropterin + NADP+ (in the reverse reaction, L-erythro and L-threo-dihydroneopterin are also oxidized, the corresponding L-isomers are inactive) [Katoh 1971]; not: 6-acetyl-7-methyldihydropterin [Katoh 1971]; sepiapterin + NADPH + H+ <=> 7,8-dihydrobiopterin + NADP+ [Katoh 1971]; 6-pyruvoyltetrahydropterin + 2 NADPH + 2 H+ -> L-erythro-tetrahydrobiopterin + 2 NADP+ [Katoh 1987, Smith 1987, Fujimoto 2001]; enzyme also catalyzes the isomerization of 6-1'-oxo-2'-hydroxypropyl tetrahydropterin (6-lactoyltetrahydropterin) to 6-1'-hydroxy-2'-oxopropyltetrahydropterin [Katoh 1987]; 1-phenyl-1,2-propanedione + NADPH -> ? [Katoh 1984, Sueoka 1985, Fujimoto 2001, Fujimoto 2003]; 2,3-butanediol + NADP+ -> ? [Katoh 1984]; 2-amino-6-(2-hydroxypropanoyl)pteridin-4(1H)-one + NADPH + H+ <=> ? [Katoh 1984]; 9,10-phenanthrenequinone + NADP+ -> ? [Katoh 1984, Sueoka 1985]; acetoin + NADPH -> ? (0.003 mM NADPH oxidised per 30 min) [Katoh 1984]; benzil + NADPH -> ? [Katoh 1984, Sueoka 1985]; benzil + NADPH -> ? (NADPH-dependent dicarbonyl reductase activity) [Katoh 1984]; diacetyl + NADPH -> ? [Katoh 1984, Sueoka 1985]; diacetyl + NADPH -> acetoin + NADP+ (NADPH-dependent dicarbonyl reductase activity) [Katoh 1984]; some monoketotestosterones show slight activity [Katoh 1984]; substrate specificity, the enzyme also exhibits non-specific NADPH-dependent dicarbonyl reductase activity, overview [Katoh 1984]; phenylpropanedione + NADPH -> phenylpropan-2,3-diol + NADP+ (NADPH-dependent dicarbonyl reductase activity) [Katoh 1984]; sepiapterin + NADPH + H+ -> 7,8-dihydrobiopterin + NADP+ (sepiapterin reductase activity) [Katoh 1984]; 2,4-pentanedione + NADPH -> ? [Sueoka 1985]; acetoin + NADPH -> ? [Sueoka 1985]; acetophenone + NADPH -> ? [Sueoka 1985]; benzylacetone + NADPH -> ? [Sueoka 1985]; menadione + NADPH -> ? [Sueoka 1985, Fujimoto 2001]; methylglyoxal + NADPH -> ? [Sueoka 1985]; enzyme is quite similar to general aldo-keto reductases, especially to carbonyl reductase [Sueoka 1985]; p-nitrobenzaldehyde + NADPH -> p-nitrobenzyl alcohol + NADP+ [Sueoka 1985, Fujimoto 2001]; p-quinone + NADPH -> ? [Sueoka 1985]; phenylglyoxal + NADPH -> ? [Sueoka 1985]; propiophenone + NADPH -> ? [Sueoka 1985, Fujimoto 2001]
Substrates and products in Rattus norvegicus: 1'-hydroxy-2'-oxopropyltetrahydropterin + NADP+ -> L-erythro-tetrahydrobiopterin + NADPH [Smith 1987]; 1'-hydroxy-2'-oxopropyltetrahydropterin + NADPH -> L-erythrotetrahydrobiopterin + NADP+ [Smith 1987]; lactoyltetrahydropterin + NADPH -> L-erythrotetrahydrobiopterin + NADP+ [Smith 1987]; lactoyltetrahydropterin + NADPH + H+ -> L-erythro-tetrahydrobiopterin + NADP+ [Smith 1987]; descending substrate preference: sepiapterin, lactoyltetrahydropterin, pyruvoyltetrahydropterin, 1'-hydroxy-2'-oxopropyltetrahydropterin [Smith 1987]; pyruvoyltetrahydropterin + NADPH -> L-erythrotetrahydrobiopterin + NADP+ [Smith 1987]; sepiapterin + NADPH + H+ -> dihydrobiopterin + NADP+ (best substrate) [Smith 1987]; acetohexamide + NADPH -> ? [Fujimoto 2001]; sepiapterin + NADPH + H+ -> 7,8-dihydrobiopterin + NADP+ (product: detailed product determination and analysis using fluorescent substrates, 7,8-dihydrobiopterin can be oxidized nonenzymatically to biopterin) [Nagai 1968b]; the enzyme's one-electron reduction of redox cycling chemicals, such as menadione, generates radical cations. The rapid reaction of these cations with molecular oxygen regenerates the redox active chemical, and in the process superoxide anion is formed. Sepiapterin reduction is catalyzed by NADPH, whereas chemical redox cycling is catalyzed by NADPH and/or NADH, overview [Yang 2015]
Cofactors in Rattus norvegicus: NADPH [Citron 1990, Nagai 1968a, Matsubara 1966, Katoh 1971, Katoh 1974, Sueoka 1982, Katoh 1987, Katoh 1984, Sueoka 1985, Katoh 1982, Smith 1987, Fujimoto 2003, Negishi 2003, Nagai 1968b, Yang 2015, Ranjpour 2021]; NADH (activity one-half that of NADPH) [Matsubara 1966]; NADH [Katoh 1971]; NADP+ [Katoh 1971]; the enzyme does not contain flavin [Sueoka 1985]
Inhibitors (-) in Rattus norvegicus: 2,4-dinitrophenol (0.1 mM: 89% inhibition) [Matsubara 1966]; p-mercuribenzoate (0.1 mM, 93% inhibition) [Matsubara 1966]; 2,4-dinitrophenol [Katoh 1971]; 6-Carboxypterin [Katoh 1971]; dihydrobiopterin [Katoh 1971]; sepiapterin [Katoh 1971]; Cibacron Blue 3G-A (IC50 0.01 mM) [Sueoka 1982]; dihydrobiopterin (non-competitive with NADPH or sepiapterin as varying substrate) [Sueoka 1982]; NADP+ (competitive inhibition at fixed concentration with varied NADPH, noncompetitive with varied sepiapterin) [Sueoka 1982]; NADPH (product inhibition, with more than 0.1 mM, with 0.05 mM sepiapterin) [Sueoka 1982]; sepiapterin (product inhibition, with more than 0.05 mM, with 0.1 mM NADPH) [Sueoka 1982]; 6-Carboxypterin (IC50 0.03 mM) [Sueoka 1985]; alpha-ketoglutarate (slight, IC50 5 mM) [Sueoka 1985]; Cd2+ (IC50 0.1 mM) [Sueoka 1985]; dicoumarol (IC50 0.0006 mM) [Sueoka 1985]; Ethacrynic acid (IC50 0.03 mM) [Sueoka 1985]; Hg2+ (IC50 0.00009 mM) [Sueoka 1985]; indomethacin (IC50 0.06 mM) [Sueoka 1985]; N-acetylserotonin (IC50 0.0006 mM) [Sueoka 1985]; Phenobarbital (slight, IC50 0.6 mM) [Sueoka 1985]; propionic acid (IC50 0.3 mM, pH 6.4) [Sueoka 1985]; pyrazole (slight, IC50 1 mM) [Sueoka 1985]; rutin (IC50 0.06 mM) [Sueoka 1985]; Zn2+ (IC50 0.4 mM) [Sueoka 1985]; 1-norepinephrine (3 mM: 30% inhibition) [Katoh 1982]; catecholamine [Katoh 1982]; dopamine (slight; slight inhibition) [Katoh 1982]; Indoleamine [Katoh 1982]; Melatonin (3 mM, almost complete inhibition; strong inhibition) [Katoh 1982]; no inhibition by 1-epinephrine, phenylalanine, tyrosine, L-DOPA, L-tryptophan, L-5-hydroxy-tryptophan [Katoh 1982]; N-acetyl-serotonin (complete inhibition) [Katoh 1982]; N-acetylserotonin (3 mM, complete inhibition) [Katoh 1982]; serotonin [Katoh 1982]; inhibition by specific antibody from rabbits [Smith 1987]; N-acetylserotonin [Smith 1987, Fujimoto 2003]; Chlorpropamide [Yang 2015]; glibenclamide [Yang 2015]; sulfonylurea- or sulfonamide-based drugs inhibit sepiapterin reduction and chemical redox cycling by sepiapterin reductase [Yang 2015]; sulfamethoxazole [Yang 2015]; sulfapyridine [Yang 2015]; sulfasalazine [Yang 2015]; sulfathiazole [Yang 2015]; Tolbutamide [Yang 2015]
Ki in Rattus norvegicus: 0.00017 mM for N-acetyl-serotonin (pH 6.4, 25°C, erythrocyte enzyme) [Katoh 1982]; 0.0002 mM for N-acetyl-serotonin (pH 6.4, 25°C, brain enzyme) [Katoh 1982]; 0.025 mM for Melatonin (pH 6.4, 25°C, erythrocyte enzyme) [Katoh 1982]; 0.03 mM for Melatonin (pH 6.4, 25°C, brain enzyme) [Katoh 1982]; 2.3 mM for serotonin (pH 6.4, 25°C, brain enzyme) [Katoh 1982]; 2.5 mM for serotonin (pH 6.4, 25°C, erythrocyte enzyme) [Katoh 1982]; 3.1 mM for 1-norepinephrine (pH 6.4, 25°C, erythrocyte enzyme) [Katoh 1982]; 3.4 mM for 1-norepinephrine (pH 6.4, 25°C, brain enzyme) [Katoh 1982]
IC50 in Rattus norvegicus: 0.01 mM for Cibacron Blue 3G-A (IC50 0.01 mM) [Sueoka 1982]; 0.00009 mM for Hg2+ (IC50 0.00009 mM) [Sueoka 1985]; 0.0006 mM for dicoumarol (IC50 0.0006 mM) [Sueoka 1985]; 0.0006 mM for N-acetylserotonin (IC50 0.0006 mM) [Sueoka 1985]; 0.03 mM for Ethacrynic acid (IC50 0.03 mM) [Sueoka 1985]; 0.03 mM for 6-Carboxypterin (IC50 0.03 mM) [Sueoka 1985]; 0.06 mM for indomethacin (IC50 0.06 mM) [Sueoka 1985]; 0.06 mM for rutin (IC50 0.06 mM) [Sueoka 1985]; 0.1 mM for Cd2+ (IC50 0.1 mM) [Sueoka 1985]; 0.3 mM for propionic acid (IC50 0.3 mM, pH 6.4) [Sueoka 1985]; 0.4 mM for Zn2+ (IC50 0.4 mM) [Sueoka 1985]; 0.6 mM for Phenobarbital (slight, IC50 0.6 mM) [Sueoka 1985]; 1 mM for pyrazole (slight, IC50 1 mM) [Sueoka 1985]; 5 mM for alpha-ketoglutarate (slight, IC50 5 mM) [Sueoka 1985]
KM in Rattus norvegicus: 0.041 mM for sepiapterin (at pH 6.0) [Matsubara 1966]; 0.0017 mM for NADPH [Sueoka 1982]; 0.015 mM for sepiapterin [Sueoka 1982]; 0.0143 mM for 2-amino-6-(2-hydroxypropanoyl)pteridin-4(1H)-one (pH 6.4, 25°C) [Katoh 1984]; 0.02 mM for benzil (pH 6.4, 25°C) [Katoh 1984]; 0.0218 mM for phenylpropanedione [Katoh 1984]; 0.0218 mM for phenylpropanedione (pH 6.4, 25°C) [Katoh 1984]; 1 mM for diacetyl [Katoh 1984]; 1 mM for diacetyl (pH 6.4, 25°C) [Katoh 1984]; 0.00082 mM for 9,10-phenanthrene quinone [Sueoka 1985]; 0.0183 mM for benzil [Sueoka 1985]; 0.043 mM for benzylacetone [Sueoka 1985]; 0.118 mM for 1-phenyl-1,2-propanedione (cofactor NADH) [Sueoka 1985]; 0.14 mM for propiophenone [Sueoka 1985]; 0.18 mM for menadione [Sueoka 1985]; 0.43 mM for p-nitrobenzaldehyde [Sueoka 1985]; 0.59 mM for Phenylglyoxal [Sueoka 1985]; 0.75 mM for p-quinone [Sueoka 1985]; 1.02 mM for diacetyl (cosubstrate NADH) [Sueoka 1985]; 1.1 mM for acetophenone [Sueoka 1985]; 4.4 mM for methylglyoxal [Sueoka 1985]; 5.19 mM for 2,4-Pentanedione [Sueoka 1985]; 29 mM for acetoin [Sueoka 1985]; kinetics [Smith 1987]; 0.002 mM for pyruvoyltetrahydropterin (pH 7.4, 37°C) [Smith 1987]; 0.007 mM for 1'-hydroxy-2'-oxopropyltetrahydropterin (pH 7.4, 37°C) [Smith 1987]; 0.008 mM for lactoyltetrahydropterin (pH 7.4, 37°C) [Smith 1987]; 0.009 mM for sepiapterin (pH 7.4, 37°C) [Smith 1987]
Specific activity in Rattus norvegicus: 1.7 µmol/min/mg (in Escherichia coli HB101, transformed with pBLY1 containing sepiapterin reductase cDNA) [Citron 1990]; 18 µmol/min/mg [Sueoka 1982]
Function in Rattus norvegicus: physiological function (using NADPH as a source of reducing equivalents, sepiapterin reductase (SPR) catalyzes the reduction of sepiapterin to dihydrobiopterin (BH2), a precursor for tetrahydrobiopterin (BH4). Reduction of sepiapterin generates 7,8-dihydrobiopterin, which is converted to (6R)-5,6,7,8-tetrahydrobiopterin by additional cellular reductases) [Yang 2015]
Expression in Rattus norvegicus: up-regulated (the enzyme expression is upregulated in hepatocellular carcinoma. The enzyme expression is increased at 1 month 18fold when stabilized and is 17 and 18fold upregulated at 4 and 6 months after carcinogen treatment, respectively) [Ranjpour 2021]
Source tissue in Rattus norvegicus: liver [Citron 1990, Nagai 1968a, Matsubara 1966, Katoh 1971, Katoh 1974, Smith 1987, Nagai 1968b, Ranjpour 2021]; blood [Katoh 1971, Katoh 1974, Smith 1987]; brain [Katoh 1971, Katoh 1984, Katoh 1982, Smith 1987]; erythrocyte [Katoh 1971, Katoh 1974, Sueoka 1982, Katoh 1987, Katoh 1984, Sueoka 1985, Katoh 1982, Smith 1987]; heart [Katoh 1971, Smith 1987]; kidney [Katoh 1971, Smith 1987]; tissue distribution, no activity in stomach, small intestine, and muscle, overview [Katoh 1971]; spleen [Katoh 1971, Smith 1987]; testis [Katoh 1971, Smith 1987]; not in leukocytes and ascites tumor cells [Katoh 1974]; nerve [Katoh 1984]; brain (in all parts of the brain) [Katoh 1982]; adrenal gland [Smith 1987]; lung [Smith 1987]; thymus [Smith 1987]; PC-12 cell (cell culture model for catecholaminergic neurons) [Fujimoto 2003]; PC-12 cell [Yang 2015]; hepatoma cell [Ranjpour 2021]
Variants in Rattus norvegicus: K175I (decreased activity against a pteridine substrate and exogenous carbonyl compound) [Fujimoto 2001]; S158D (decreased activity against a pteridine substrate and exogenous carbonyl compound) [Fujimoto 2001]; S158D/Y171V (double-point mutant does not show any activity towards any substrate) [Fujimoto 2001]; Y171V (decreased activity against a pteridine substrate and exogenous carbonyl compound) [Fujimoto 2001]
Subunits in Rattus norvegicus: homodimer (2 * 27500, SDS-PAGE) [Sueoka 1982, Smith 1987]; x * 56000, SDS-PAGE [Smith 1987]
Molecular weight in Rattus norvegicus: 27500 Da (2 * 27500, SDS-PAGE) [Sueoka 1982, Smith 1987]; 55000 Da (gel filtration) [Sueoka 1982]; 56000 Da (second band in SDS-PAGE) [Smith 1987]
pH optimum in Rattus norvegicus: 5.5 (in potassium phosphate buffer) [Matsubara 1966, Katoh 1971, Sueoka 1982]; 6.4 (substrate reduction reaction, assay at) [Katoh 1971]; 10.4 (substrate oxidation reaction, assay at) [Katoh 1971]; 8.6 (optimum of isomerization of 6-1'-oxo-2'-hydroxypropyl(6-lactoyltetrahydropterin) to 6-1'-hydroxy-2'-oxopropyltetrahydropterin) [Katoh 1987]; 6.4 (assay at, sepiapterin reductase activity) [Katoh 1984]; 6.8 (assay at, NADPH-dependent dicarbonyl reductase activity) [Katoh 1984]; 6.4 (assay at) [Katoh 1982]; 7.4 (assay at) [Smith 1987]; 6.8 (assay at) [Nagai 1968b]; 6.4 (assay at, sepiapterin reduction) [Yang 2015]; 7.4 (in vivo assay at, sepiapterin reduction) [Yang 2015]; 7.8 (assay at, one-electron reduction of redox cycling menadione) [Yang 2015]
pH range in Rattus norvegicus: 5.5-7.4 (pH 5.5: optimum, pH 7.4: in 50 mM Tris-HCl buffer about 80% of maximum activity observed) [Sueoka 1982]
Temperature optimum in Rattus norvegicus: 25 °C (assay at) [Katoh 1971, Katoh 1982]; 25 °C (assay at, sepiapterin reductase activity) [Katoh 1984]; 37 °C (assay at, NADPH-dependent dicarbonyl reductase activity) [Katoh 1984]; 37 °C (assay at) [Smith 1987, Yang 2015]; 25-30 °C (assay at) [Nagai 1968b]

References:
[Citron 1990] Citron, B.A.; Milstien, S.; Gutierrez, J.C.; Levine, R.A.; Yanak, B.L.; Kaufman, S. Isolation and expression of rat liver sepiapterin reductase cDNA (1990), Proc. Natl. Acad. Sci. USA, 87, 6436-6440.
[Nagai 1968a] Nagai, M. Studies on sepiapterin reductase: further characterization of the reaction product (1968), Arch. Biochem. Biophys., 126, 426-435.
[Matsubara 1966] Matsubara, M.; Katoh, S.; Akino, M.; Kaufman, S. Sepiapterin reductase (1966), Biochim. Biophys. Acta, 122, 202-212.
[Katoh 1971] Katoh, S. Sepiapterin reductase from horse liver: purification and properties of the enzyme (1971), Arch. Biochem. Biophys., 146, 202-214.
[Katoh 1974] Katoh, S.; Arai, Y.; Taketani, T.; Yamada, S. Sepiapterin reductase in blood of various animals and of leukemic rats (1974), Biochim. Biophys. Acta, 370, 378-388.
[Sueoka 1982] Sueoka, T.; Katoh, S. Purification and characterization of sepiapterin reductase from rat erythrocytes (1982), Biochim. Biophys. Acta, 717, 265-271.
[Fere 1987] Fere, J.; Naylor, E.W. Sepiapterin reductase in cultured human cells (1987), Biochem. Biophys. Res. Commun., 148, 1475-1481.
[Werner 1990] Werner, E.R.; Werner-Felmayer, G.; Fuchs, D.; Hausen, A.; Reibnegger, G.; Yim, J.J.; Pfleiderer, W.; Wachter, H. Tetrahydrobiopterin biosynthetic activities in human macrophages, fibroblasts, THP-1, and T 24 cells. GTP-cyclohydrolase I is stimulated by interferon-gamma, and 6-pyruvoyl tetrahydropterin synthase and sepiapterin reductase are constitutively present (1990), J. Biol. Chem., 265, 3189-3192.
[Katoh 1987] Katoh, S.; Sueoka, T. Isomerization of 6-lactoyl tetrahydropterin by sepiapterin reductase (1987), J. Biochem., 101, 275-278.
[Katoh 1984] Katoh, S.; Sueoka, T. Sepiapterin reductase exhibits a NADPH-dependent dicarbonyl reductase activity (1984), Biochem. Biophys. Res. Commun., 118, 859-866.
[Sueoka 1985] Sueoka, T.; Katoh, S. Carbonyl reductase activity of sepiapterin reductase from rat erythrocytes (1985), Biochim. Biophys. Acta, 843, 193-198.
[Curtius 1985] Curtius, H.C.; Heintel, D.; Ghisla, S.; Kuster, T.; Leimbacher, W.; Niederwieser, A. Tetrahydrobiopterin biosynthesis. Studies with specifically labeled (2H)NAD(P)H and 2H2O and of the enzymes involved (1985), Eur. J. Biochem., 148, 413-419.
[Katoh 1982] Katoh, S.; Sueoka, T.; Yamada, S. Direct inhibition of brain sepiapterin reductase by a catecholamine and an indoleamine (1982), Biochem. Biophys. Res. Commun., 105, 75-81.
[Smith 1987] Smith, G.K. On the role of sepiapterin reductase in the biosynthesis of tetrahydrobiopterin (1987), Arch. Biochem. Biophys., 255, 254-266.
[Maier 1993] Maier, J.; Ziegler, I. Purification and properties of human sepiapterin reductase from placenta (1993), Adv. Exp. Med. Biol., 338, 199-202.
[Fujimoto 2001] Fujimoto, K.; Hara, M.; Yamada, H.; Sakurai, M.; Inaba, A.; Tomomura, A.; Katoh, S. Role of the conserved Ser-Tyr-Lys triad of the SDR family in sepiapterin reductase (2001), Chem. Biol. Interact., 130-132, 825-832.
[Ikemoto 2002] Ikemoto, K.; Suzuki, T.; Ichinose, H.; Ohye, T.; Nishimura, A.; Nishi, K.; Nagatsu, I.; Nagatsu, T. Localization of sepiapterin reductase in the human brain (2002), Brain Res., 954, 237-246.
[Fujimoto 2003] Fujimoto, K.; Sakurai, M.; Kawase, M.; Katoh, S. Effect of antisense oligodeoxynucleotide for sepiapterin reductase on the viability of PC12 cells in the presence of exogenous carbonyl compounds (2003), Chem. Biol. Interact., 143-144, 583-586.
[Negishi 2003] Negishi, S.; Fujimoto, K.; Katoh, S. Localization of sepiapterin reductase in pigment cells of Oryzias latipes (2003), Pigment Cell Res., 16, 501-503.
[Nagai 1968b] Nagai, M. Studies on sepiapterin reductase: further characterization of the reaction product (1968), Arch. Biochem. Biophys., 126, 420-435.
[Thoeny 2006] Thoeny, B.; Blau, N. Mutations in the BH4-metabolizing genes GTP cyclohydrolase I, 6-pyruvoyl-tetrahydropterin synthase, sepiapterin reductase, carbinolamine-4a-dehydratase, and dihydropteridine reductase (2006), Hum. Mutat., 27, 870-878.
[Tobin 2007] Tobin, J.E.; Cui, J.; Wilk, J.B.; Latourelle, J.C.; Laramie, J.M.; McKee, A.C.; Guttman, M.; Karamohamed, S.; DeStefano, A.L.; Myers, R.H. Sepiapterin reductase expression is increased in Parkinsons disease brain tissue (2007), Brain Res., 1139, 42-47.
[Widder 2007] Widder, J.D.; Chen, W.; Li, L.; Dikalov, S.; Thoeny, B.; Hatakeyama, K.; Harrison, D.G. Regulation of tetrahydrobiopterin biosynthesis by shear stress (2007), Circ. Res., 101, 830-838.
[Sawabe 2008] Sawabe, K.; Yamamoto, K.; Harada, Y.; Ohashi, A.; Sugawara, Y.; Matsuoka, H.; Hasegawa, H. Cellular uptake of sepiapterin and push-pull accumulation of tetrahydrobiopterin (2008), Mol. Genet. Metab., 94, 410-416.
[Hirakawa 2009] Hirakawa, H.; Sawada, H.; Yamahama, Y.; Takikawa, S.; Shintaku, H.; Hara, A.; Mase, K.; Kondo, T.; Iino, T. Expression analysis of the aldo-keto reductases involved in the novel biosynthetic pathway of tetrahydrobiopterin in human and mouse tissues (2009), J. Biochem., 146, 51-60.
[McHugh 2009] McHugh, P.C.; Joyce, P.R.; Kennedy, M.R. Polymorphisms of sepiapterin reductase gene alter promoter activity and may influence risk of bipolar disorder (2009), Pharmacogenet. Genomics, 19, 330-337.
[Yang 2013] Yang, S.; Jan, Y.H.; Gray, J.P.; Mishin, V.; Heck, D.E.; Laskin, D.L.; Laskin, J.D. Sepiapterin Reductase Mediates Chemical Redox Cycling in Lung Epithelial Cells (2013), J. Biol. Chem., 288, 19221-19237.
[Lange 2014] Lange, I.; Geerts, D.; Feith, D.J.; Mocz, G.; Koster, J.; Bachmann, A.S. Novel interaction of ornithine decarboxylase with sepiapterin reductase regulates neuroblastoma cell proliferation (2014), J. Mol. Biol., 426, 332-346.
[Yco 2015] Yco, L.; Geerts, D.; Mocz, G.; Koster, J.; Bachmann, A. Effect of sulfasalazine on human neuroblastoma: Analysis of sepiapterin reductase (SPR) as a new therapeutic target (2015), BMC Cancer, 15, 477.
[Yang 2015] Yang, S.; Jan, Y.H.; Mishin, V.; Richardson, J.R.; Hossain, M.M.; Heindel, N.D.; Heck, D.E.; Laskin, D.L.; Laskin, J.D. Sulfa drugs inhibit sepiapterin reduction and chemical redox cycling by sepiapterin reductase (2015), J. Pharmacol. Exp. Ther., 352, 529-540.
[Gao 2020] Gao, H.; Schneider, S.; Andrews, P.; Wang, K.; Huang, X.; Sparling, B.A. Virtual screening to identify potent sepiapterin reductase inhibitors (2020), Bioorg. Med. Chem. Lett., 30, 126793 .
[Wu 2020] Wu, Y.; Chen, P.; Sun, L.; Yuan, S.; Cheng, Z.; Lu, L.; Du, H.; Zhan, M. Sepiapterin reductase Characteristics and role in diseases (2020), J. Cell. Mol. Med., 24, 9495-9506 .
[Alen 2019] Alen, J.; Schade, M.; Wagener, M.; Christian, F.; Nordhoff, S.; Merla, B.; Dunkern, T.R.; Bahrenberg, G.; Ratcliffe, P. Fragment-based discovery of novel potent sepiapterin reductase inhibitors (2019), J. Med. Chem., 62, 6391-6397 .
[Ranjpour 2021] Ranjpour, M.; Wajid, S.; Jain, S.K. Elevated expression of sepiapterin reductase, regulator of G protein signaling 1, hypothetical protein CXorf58 homolog, and zinc finger and BTB domain-containing protein 21 isoform X2 is associated with progression of hepatocellular carcinoma (2021), Protoplasma, 258, 1133-1143.